# urotensin 2
KEGG ortholog K05248
Symbol: UTS2

## Pathways
- Neuroactive ligand-receptor interaction (map04080)

## Functional classification
- KEGG Orthology (KO) > Brite Hierarchies > Protein families: signaling and cellular processes > Cytokines and neuropeptides
- Cytokines and neuropeptides > Neuropeptides > GPCR binding

## Genes in model organisms
- Homo sapiens (human): UTS2
- Mus musculus (house mouse): Uts2
- Rattus norvegicus (rat): Uts2
- Danio rerio (zebrafish): uts2b, uts2a

## References
- Coulouarn Y et al. Cloning of the cDNA encoding the urotensin II precursor in frog and human reveals intense expression of the urotensin II gene in motoneurons of the spinal cord. Proc Natl Acad Sci U S A 95:15803-8 (1998) PMID:9861051
